MNXR203421: reaction in the MetaNetX namespace

Reaction: an ultra long-chain primary fatty alcohol (MNXM1089542) + 2 NADP(+) (MNXM5) + CoA (MNXM727276) = an ultra-long-chain fatty acyl-CoA (MNXM1089543) + 2 NADPH (MNXM738702)
Not balanced or not checked.

The same reaction in each source database:
- Rhea 81755: an ultra-long-chain fatty acyl-CoA + 2 NADPH + 2 H(+) = an ultra long-chain primary fatty alcohol + 2 NADP(+) + CoA
